Pathway figure: Anti-inflammatory effects of BBR on LPS-induced inflammation via suppression of the TLR4/NFKB and MAPK/AP-1 pathways
Paper: Anti-inflammatory mechanism of berberine on lipopolysaccharide-induced IEC-18 models based on comparative transcriptomics. Xiaofan Xu, et al. Mol Med Rep. 2020 Dec;22(6):5163-5180. PMC7646980, F10
Candidate Homo sapiens genes, from OCR of the figure and alias matching: CD14, TRAF6, TAB1, ECSIT, TNF, MT-CO2, IL1B, MYD88, ST2, SIGIRR, TLR4, IRAK2, IRAK4, MAL, IRAK1, TOLLIP
Candidate Mus musculus genes, from OCR of the figure and alias matching: Cd14, Traf6, Tab1, Ecsit, Tnf, mt-Co2, Mapk3, Myd88, Sigirr, Irak2, Irak4, Mal, Irak1, Tollip

Caption: Anti-inflammatory effects of BBR on LPS-induced inflammation via suppression of the TLR4/NF-κB and MAPK/AP-1 pathways. (A) Based on the transcriptome data and Kyoto Encyclopedia of Genes and Genomes pathway database, a diagram of the TLR4/NF-κB and MAPK/AP-1 pathways was constructed. (B) Reverse transcription-quantitative PCR was used to verify the key genes, including IRAK4, IRAK1, TAK1, TRAF6, MKK3, TLR4, MyD88, c-Fos, c-Jun, MKK7, MAPK1 and MAPK3 in IEC-18 cells, the results were analyzed by an unpaired t-test with GraphPad 8.0 software. *P<0.05 and **P<0.01. LPS, lipopolysaccharide; BBR, berberine; TLR4, toll-like receptor 4; MyD88, myeloid differentiation primary response protein; IRAK4, interleukin-1 receptor-associated kinase; TAK1, transforming growth factor-β-activated kinase 1; TRAF6, TNF receptor-associated factor 6; MKK3, mitogen-activated protein kinase kinase 3; c-Fos, proto-oncogene c-Fos.
